 IGVH mutations in chronic lymphocytic leukemia. (SBML model, repository sybila/biodivine-boolean-models) (part 1 of 2)

Publication: PMID 26088082

BACKGROUND: Chronic lymphocytic leukemia (CLL) is an incurable malignancy of mature B-lymphocytes, characterized as being a heterogeneous disease with variable clinical manifestation and survival. Mutational statuses of rearranged immunoglobulin heavy chain variable (IGVH) genes has been consider one of the most important prognostic factors in CLL, but despite of its proven value to predict the course of the disease, the regulatory programs and biological mechanisms responsible for the differences in clinical behavior are poorly understood. METHODS: In this study, (i) we performed differential gene expression analysis between the IGVH statuses using multiple and independent CLL cohorts in microarrays platforms, based on this information, (ii) we constructed a simplified protein-protein interaction (PPI) network and (iii) investigated its structure and critical genes. This provided the basis to (iv) develop a Boolean model, (v) infer biological regulatory mechanism and (vi) performed perturbation simulations in order to analyze the network in dynamic state. RESULTS: The result of topological analysis and the Boolean model showed that the transcriptional relationships of IGVH mutational status were determined by specific regulatory proteins (PTEN, FOS, EGR1, TNF, TGFBR3, IFGR2 and LPL). The dynamics of the network was controlled by attractors whose genes were involved in multiple and diverse signaling pathways, which may suggest a variety of mechanisms related with progression occurring over time in the disease. The overexpression of FOS and TNF fixed the fate of the system as they can activate important genes implicated in the regulation of process of adhesion, apoptosis, immune response, cell proliferation and other signaling pathways related with cancer. CONCLUSION: The differences in prognosis prediction of the IGVH mutational status are related with several regulatory hubs that determine the dynamic of the system.

Compartments: cytosol

Species
- TCF3: symbol S_1; initial 0; levels 0-1. Transcription factor 3 Gene ID: 6929 Gene: TCF3 UniProt ID: P15923 TCF3 plays a role in determining tissue-specific cell fate during embryogenesis.
- PTCH1: symbol S_2; initial 0; levels 0-1. Patched homolog 1 Gene ID: 5727 Gene: PTCH1 UniProt ID: Q13635 PTCH1 is a receptor for a receptor for sonic hedgehog (SHH) indian hedgehog (IHH) and desert hedgehog (DHH). PTCH1 transduces the hedghog's protein signal by associating with the smoothened protein (SMO). PTCH1 is a suspected tummor suppressor gene.
- CREM: symbol S_3; initial 0; levels 0-1. cAMP responsive element modulator Gene ID: 1390 Gene: CREM UniProt ID: Q03060 CREM is a transcriptional regulator that binds to the cAMP response element (CRE), which is found in many vi ral and cellular promoters. CREM is known to aid in spermatogenesis and is speculated to be involved in spermatid maturation.
- PRKCA: symbol S_4; initial 0; levels 0-1. Protein kinase C, alpha Gene ID: 5578 Gene: PRKCA UniProt ID: P17252 PRKCA is a serine/threonine protein kinase that is calcium- activated and phospholipid- and diacylglycerol (DAG)-dependent.
- HSP90AA1: symbol S_5; initial 0; levels 0-1. Heat shock protein 90kDa alpha (cytosolic), class A member 1 Gene ID: 3320 Gene: HSP90AA1 UniProt ID: P07900 HSP90AA1 is a molecular chaperone that has ATPase activity.
- HIST2H2AA3: symbol S_6; initial 0; levels 0-1. Histone cluster 2, H2aa3 Gene ID: 8337 Gene: HIST2H2AA3 UniProt ID: Q6FI13 HIST2H2AA3 is a core component of the nucleosome.
- AICDA: symbol S_7; initial 0; levels 0-1. UniProt ID: Q9GZX7 Activation-induced cytidine deaminase Gene ID: 57379 Gene: AICDA AICDA is an RNA-editing deaminase that is involved in somatic hypermutation gene conversion and class-switch recombination. AICDA is needed for B-cell terminal differentiation.
- NFE2L2: symbol S_8; initial 0; levels 0-1. Nuclear factor (erythroid-derived 2)-like 2 Gene ID: 4780 Gene: NFE2L2 UniProt ID: Q16236 NFE2L2 is a transcription activator that coordinates the up-regulation of genes in repsonse of oxidative stress. NFE2L2 binds to the antioxidant response (ARE) elements in the promoter regions of target genes.
- CASP3: symbol S_9; initial 0; levels 0-1. Caspase 3, apoptosis-related cysteine peptidase Gene ID: 836 Gene: CASP3 UniProt ID: P42574 CASP3 plays a role in the activation of the caspase cascade responsible for apoptosis.
- AKT3: symbol S_10; initial 0; levels 0-1. UniProt ID: Q9Y243 Protein kinase B, gamma Gene ID: 10000 Gene: AKT3 AKT3 is a predicted regulator of cell survival and is capable of phosphorylating a variety of proteins.
- EZH2: symbol S_11; initial 0; levels 0-1. Enhancer of zeste Gene ID: 2146 Gene: EZH2 UniProt ID: Q15910 EZH2 a polycomb group (PcG) protein that acts as the catalytic subunit of the PRC2/EED-EZH2 complex. EZH2 acts as a transcription repressor and is capable of either mono-, di- or trimethylating 'Lys-27' of histone H3 to form H3K27me1.
- FRK: symbol S_12; initial 0; levels 0-1. Fyn-related kinase Gene ID: 2444 Gene: FRK UniProt ID: P42685 FRK phosphorylates PTEN on 'Tyr-336', which results in its upregulation.
- IFNGR2: symbol S_13; initial 0; levels 0-1. Interferon gamma receptor 2 (interferon gamma transducer 1) Gene ID: 3460 Gene: IFNGR2 UniProt ID: P38484 IFNGR2 is part of the receptor for interferon gamma and is required for signal transduction.
- SKI: symbol S_14; initial 0; levels 0-1. v-ski sarcoma viral oncogene homolog Gene ID: 6497 Gene: SKI UniProt ID: P12755 SKI functions as a repressor of TGF-beta signaling and is suspected to aid in terminal differentiation of skeletal muscle cells.
- CCL5: symbol S_15; initial 0; levels 0-1. Chemokine (C-C motif) ligand 5 Gene ID: 6352 Gene: CCR5 UniProt ID: P51681 Gene 26088082 CCL5 is a chemoattractant for blood monocytes, memory T-helper cells, and eosinophins. This in turn causes basophils to release histamine and activates eosinophils.
- CHST2: symbol S_16; initial 0; levels 0-1. Carbohydrate (N-acetylglucosamine-6-O) sulfotransferase 2 Gene ID: 9435 Gene: CHST2 UniProt ID: Q9Y4C5 CHST2 catalyzes the transfer of sulfate to N-acetylglucosamine residues.
- PCNA: symbol S_17; initial 0; levels 0-1. Proliferating cell nuclear antigen Gene ID: 5111 Gene: PCNA UniProt ID: P12004 PCNA is an auxiliary protein of DNA polymerase delta. PCNA plays a role in the control of eukaryotic DNA replication during elongation of the leading strand by increasing the plymerase's processibility.
- JAK1: symbol S_18; initial 0; levels 0-1. Janus kinase 1 Gene ID: 3716 Gene: JAK1 UniProt ID: P23458 JAK1 is a tyrosine kinase that participates in the IFN-alpha/beta/gamma signal pathway. JAK1 acts as a kinase partner for the interleukin (IL)-2 receptor.
- SELP: symbol S_19; initial 0; levels 0-1. P-Selectin Gene ID: 6403 Gene: SELP UniProt ID: P16109 SELP is a receptor that mediates the interaction between activated endothelial cells/platelets with leukocytes. SELP binds to carbohydrates on neutrophils and monocytes and is Ca(2+) dependent.
- CD69: symbol S_20; initial 0; levels 0-1. CD69 molecule Gene: CD69 Gene ID: 969 UniProt ID: Q07108 CD69 acts as a signal trasmitting receptor in lymphocytes, natural killer cells, and platelets. CD69 also plays a role in lymphocyte proliferation.
- MYLK: symbol S_21; initial 0; levels 0-1. Myosin light chain kinase Gene ID: 4638 Gene: MYLK UniProt ID: Q15746 MYLK is suspected to mediate smooth muscle contraction via the phosphorylation of myosin light chain (MLC). In the nervous system, MYLK plays a role in regulating the growth and initiation of astrocytic processes and in trasmitter release at synapses.
- CCND2: symbol S_22; initial 0; levels 0-1. G1/S-specific cyclin-D2 Gene ID: 894 Gene: CCND2 UniProt ID: P30279 CCND2 is a part of the cyclin D2-CDK4 complex. CCND2 inhibits members of the retinoblastoma protein family, such RB1, via phosphorylation. This in turn regulates the cell-cycle during G(1)/S transition.
- PLD1: symbol S_23; initial 0; levels 0-1. Gene ID: 5337 phospholipase D1, phosphatidylcholine-specific Gene: PLD1 UniProt ID: Q13393 PLD1 has been suggested to play a role in numerous cellular pathways including signal transduction, membrane trafficking, and in regulating mitosis.
- LPL: symbol S_24; initial 0; levels 0-1. Lipoprotein lipase Gene ID: 4023 Gene: LPL UniProt ID: P06858 LPL hydrolyzes triglycerides of circulating chylomicrons and low density lipoproteins.
- RUNX3: symbol S_25; initial 0; levels 0-1. Runt-related transcription factor 3 Gene: RUNX3 UniProt ID: Q13761 Gene ID: 864 CBF binds to a number of enhancers and promoters including T-cell receptor enhancers and GM-CSF promoters.
- TNFRSF1B: symbol S_26; initial 0; levels 0-1. Tumor necrosis factor receptor superfamily, member 1B Gene: TNFRSF1B UniProt ID: P20333 Gene ID: 7133 TNFRSFIB is a cytokine secreted by macrophages. TNFRSIF binds to TNFRSF1A/TNFR1 and TNFRSF1B/TNFBR and can induce cell death in certain certain tumor cell llines.
- AKAP12: symbol S_27; initial 0; levels 0-1. UniProt ID: Q02952 A kinase (PRKA) anchor protein 12 Gene ID: 9590 Gene: AKAP12 AKAP12 is an anchoring protein that meidates the subcellular compartmentation of protein kinase A (PKA) and protein kinase C (PKC).
- MAP2K6: symbol S_28; initial 0; levels 0-1. Mitogen-activated protein kinase kinase 6 Gene ID: 5608 Gene: MAP2K6 UniProt ID: P52564 MAP2K6 catalyzes the phosphorylation of a threonine and a tyrosine residue in MAP kinases p38, MAPK11, MAPK12, MAPK13, and MAPK14.
- SIAH1: symbol S_29; initial 0; levels 0-1. Seven in absentia homolog 1 Gene ID: 6477 Gene: SIAH1 UniProt ID: Q8IUQ4 SIAH1 is an E3 ubiquitin-protein ligase that instigates ubiquitin-mediated proteasomal degradation of target proteins.
- LIG1: symbol S_30; initial 0; levels 0-1. Ligase I, DNA, ATP-dependent Gene ID: 3978 Gene: LIG1 UniProt ID: P18858 LIG1 is a DNA ligase that seals the nicks in double-stranded DNA during DNA replication, DNA recomination, and DNA repair.
- NCOR2: symbol S_31; initial 0; levels 0-1. Gene ID: 9612 Nuclear receptor co-repressor 2 Gene: NCOR2 UniProt ID: Q9Y618 NCOR2 promotes chromatin condensation as a means to mediate the trasncriptional repression of certain nuclear receptors.
- HIST1H3H: symbol S_32; initial 0; levels 0-1. Histone H3.1 Gene ID: 8350 Gene: HIST1H3A UniProt ID: P68431 HIST1H3H is a core component of the nucleosome.
- CAV1: symbol S_33; initial 0; levels 0-1. Caveolin 1, caveolae protein Gene ID: 857 Gene: CAV1 UniProt ID: Q03135 CAV1 is a predicted scaffold protein within caveolar membranes. CAV1 interacts with G-protein alpha subunits directs and can regulate their activity.
- MARCKS: symbol S_34; initial 0; levels 0-1. myristoylated alanine-rich protein kinase C substrate Gene: MARCKS UniProt ID: P29966 MARCKS is a filamentous actin cross-linking protein that binds to calmodulin actin and synapsin. MARCKS is the primary substrate for protein kinase C.
- CD74: symbol S_35; initial 0; levels 0-1. Gene ID: 972 CD74 molecule Gene: CD74 UniProt ID: P04233 CD74 is important MHC class II antigen processing. CD74 stabilizes peptide-free class II heterodimers and directs their trasnport from the endoplasmic reticulum to the loading area for class II MHC.
- ILK: symbol S_36; initial 0; levels 0-1. Integrin-linked kinase Gene ID: 3611 Gene: ILK UniProt ID: Q13418 ILK regulates integrin-mediated signal transduction. ILK is the adhesion protein of the ILK-PINCH complex.
- PAX3: symbol S_37; initial 0; levels 0-1. Paired box protein Pax-3 Gene: PAX3 UniProt ID: P23760 Gene ID: 5077
- AFF1: symbol S_38; initial 0; levels 0-1. UniProt ID: P51825 AF4/FMR2 family, member 1 Gene ID: 4299 Gene: AFF1 Gene ID: 4299 AFF1 has transcription factor activity and is associated with diseases like leukemia, acute lymphoblastic 3, and chronic neutrophilic leukemia.
- OGT: symbol S_39; initial 0; levels 0-1. O-linked N-acetylglucosamine (GlcNAc) transferase (UDP-N-acetylglucosamine-polypeptide-N-acetylglucosaminyl transferase) Gene ID: 8473 Gene: OGT UniProt ID: O15294 OGT is an O-linked N-acetylglucosamine (GlcNAc) transferase that mediates the O-glycosylation of MLL5.
- VDR: symbol S_40; initial 0; levels 0-1. Vitamin D (1,25- dihydroxyvitamin D3) receptor Gene ID: 7421 Gene: VDR UniProt ID: P11473 VDR is a nuclear hormone receptor. Regulation of vitamin D3 is mediated by different transcription factors that contol the expression of hormone sensitive genes.
- CD79A: symbol S_41; initial 0; levels 0-1. CD79a molecule, immunoglobulin-associated alpha Gene ID: 973 Gene: CD79A UniProt ID: P11912 CD79A with CD79B is needed for initiation of the signal transduction cascade. This is activated by the binding of antigen to the B-cell receptor complex (BCR), which leads to pathogen internalization and antigen presentation.
- EGR1: symbol S_42; initial 0; levels 0-1. Early growth response 1 Gene ID: 1958 Gene: EGR1 UniProt ID: P18146 EGR1 is a transcription regulator that binds to and activates target genes with the following DNA sequence: 5'-CGCCCCCGC-3'(EGR-site). EGR1 upregulates genes whose products are needed for mitogenesis and differentiation.
- ADM: symbol S_43; initial 0; levels 0-1. Adrenomedullin Gene ID: 133 ADM and PAMP act as hypotensive and vasodilatator agents. Both meidate the loss of plasma volume in the brain and pituitary gland and inhibit aldosterone secretion. Gene: ADM UniProt ID: P35318
- INPP5D: symbol S_44; initial 0; levels 0-1. Inositol polyphosphate-5-phosphatase Gene ID: 3635 Gene: INPP5D UniProt ID: Q92835 INPP5D is a negative regulator of B-cell antigen receptor signaling and midiates signaling between FC-gamma-RIIB receptor.
- CNR1: symbol S_45; initial 0; levels 0-1. cannabinoid receptor 1 (brain) Gene ID: 1268 Gene: CNR1 UniProt ID: P21554 CNR1 regulates cannabinoid-induced CNA effects by inhibiting adenylate cyclase and L-type Ca(2+) channel current.
- SELL: symbol S_46; initial 0; levels 0-1. L-Selectin Gene ID: 6402 Gene: SELL UniProt ID: P14151 L-selectin is a cell surface adhesion protein that mediates the adhesion of lymphocytes to endothelial cells.
- CD63: symbol S_47; initial 0; levels 0-1. CD63 molecule Gene: CD63 CD63 plays a role in early stages of melanoma tumor progression. UniProt ID: P08962 Gene ID: 967
- MAP4K4: symbol S_48; initial 0; levels 0-1. Mitogen-activated protein kinase kinase kinase kinase 4 Gene ID: 9448 Gene: MAP4K4 UniProt ID: O95819 MAP4K4 is a serine/threonine kinase that is suspected to regulate the cell's response to environmental stress and cytokines such as TNF-alpha.
- APP: symbol S_49; initial 0; levels 0-1. amyloid beta (A4) precursor protein Gene ID: 351 Gene: APP UniProt ID: P05067 N-APP triggers caspase activation and degeneration of both neuronal cell bodies (via caspase-3) and axons (via caspase-6) by binding to TNFRSF21.
- IL10RA: symbol S_50; initial 0; levels 0-1. Interleukin 10 receptor, alpha Gene ID: 3587 Gene: IL10RA UniProt ID: Q13651 IL10RA is a receptor for IL10.
- TNF: symbol S_51; initial 0; levels 0-1. Tumor necrosis factor (TNF superfamily, member 2) Gene ID: 7124 Gene: TNF UniProt ID: P01375 TNF is a cytokine that is mainly secreted by macrophages. TNF binds to TNFRSF1A/TNFR1 and TNFRSF1B/TNFBR and can induce cell death in certain tumor cell lines.
- CD86: symbol S_52; initial 0; levels 0-1. CD86 molecule Gene ID: 942 Gene: CD86 UniProt ID: P42081 CD86 is a receptor that binds to CD28 or CTLA-4. This interaction activates the costimulatory signal essential for T-lymphocyte proliferation and interleukin-2 production.
- FGFR1: symbol S_53; initial 0; levels 0-1. FGFR1 is a receptor for FGF23 when KL is present. Fibroblast growth factor receptor 1 Gene ID: 2260 Gene: FGFR1 UniProt ID: P11362
- FCER2: symbol S_54; initial 0; levels 0-1. Fc fragment of IgE, low affinity II, receptor for (CD23) Gene ID: 2208 Gene: FCER2 UniProt ID: P06734 FCER2 plays an important role in B-cell differentiation and IgE production.
- CD70: symbol S_55; initial 0; levels 0-1. CD70 molecule Gene ID: 970 Gene: CD70 UniProt ID: P32970 CD70 binds to CD27. CD70 is important in T-cell activation and proliferation.
- PTEN: symbol S_56; initial 0; levels 0-1. phosphatase and tensin homolog Gene ID: 5728 Gene: PTEN UniProt ID: P60484 PTEN is a tumor suppressor gene that acts as a dual-specificity protein phosphatase as well as a lipid phosphatase.
- FOS: symbol S_57; initial 0; levels 0-1. FBJ murine osteosarcoma viral oncogene homolog Gene ID: 2353 Gene: FOS UniProt ID: P01100 FOS is important for regulating the development of cells responsible to form and maintain the skeleton.
- APOBEC3G: symbol S_58; initial 0; levels 0-1. Apolipoprotein B mRNA editing enzyme, catalytic polypeptide-like 3G Gene ID: 60489 Gene: APOBEC3G UniProt ID: Q9HC16 APOBEC3G is a cytidine deaminase that mediates innate resistance to retroviral infections by activating G-to-A hypermutation in the newly senthesized viral DNA.
- ANXA2: symbol S_59; initial 0; levels 0-1. UniProt ID: A6NMY6 Annexin A2 pseudogene 1 Gene ID: 302 Gene: ANXA2P2 ANXA2 is a calcium- regulated membrane-binding protein. ANXA2's affinity for calcium is hightened by anionic phospholipids. ANXA2 is suspected to interact with cellular G-protein signaling pathways.
- EED: symbol S_60; initial 0; levels 0-1. Embryonic ectoderm development Gene ID: 8726 Gene: EED UniProt ID: O75530 EED is a polycomb group (PcG) protein that is apart of the PRC2/EED-EZH2 complex. EED acts as a transcription repressor by methylating 'Lys-9' and 'Lys-27' of histone H3.
- TGFBR3: symbol S_61; initial 0; levels 0-1. Transforming growth factor beta receptor type 3 Gene ID: 7049 Gene: TGFBR3 UniProt ID: Q03167 A decrease in TGFBR3 expression has been noted in various cancers.
- GSK3B: symbol S_62; initial 0; levels 0-1. glycogen synthase kinase 3 beta Gene ID: 2932 Gene: GSK3B UniProt ID: P49841 GSK3B plays a role in the Wnt signalling pathway. GSK3B phosphorylates JUN, MUC1, CTNNB1.
- LMNA: symbol S_63; initial 0; levels 0-1. Lamin A/C Gene ID: 4000 Gene: LMNA UniProt ID: P02545 Lamins are a part of the nuclear lamina a fibrous layer of the inner nuclear membrane. LMNA is thought to offer a framework for the nuclear envelope and may interact with chromatic.
- NAB1: symbol S_64; initial 0; levels 0-1. NGFI-A binding protein 1 (EGR1 binding protein 1) Gene ID: 4664 Gene: NAB1 UniProt ID: Q13506 NAB1 acts as transcriptional repressor for the sinc finger transcription factors EGR1 and EGR2.
- AEBP1: symbol S_65; initial 0; levels 0-1. UniProt ID: Q8IUX7 AE binding protein 1 Gene ID: 165 Gene: AEBP1 AEBP1 is a suspected positive regulator for MAP-kinase activity in adipocytes. This leads to the enhanced adipocyte proliferation and reduced adipocyte differentiation. AEBP1 may also promote phosphorylation and degradation of I- kappa-B-alpha (NFKBIA), thus positively regulating NF-kappa-B activity in macrophages.
- IL7: symbol S_66; initial 0; levels 0-1. Interleukin 7 Gene ID: 3574 Gene: IL7 UniProt ID: P13232 IL7 is a hematopoeitic growth factor that stimulates the proliferation of lymphoid progenitors. IL7 also plays a role in B-cell maturation.
- NOTCH2: symbol S_67; initial 0; levels 0-1. Neurogenic locus notch homolog protein 2 Gene ID: 4853 Gene: NOTCH2 UniProt ID: Q04721 NOTCH2 is a receptor for membrane-bound ligands Jagged1, Jagged2, and Delta1. This interaction regulates cell-fate deternination.
- HDAC9: symbol S_68; initial 0; levels 0-1. histone deacetylase 9 Gene ID: 9734 Gene: HDAC9 UniProt ID: Q9UKV0 HDAC9 deacetylates lysine residues on the N-terminal part of the core histones (H2A, H2B, H3, and H4).
- BLNK: symbol S_69; initial 0; levels 0-1. B-cell linker Gene ID: 29760 2 Gene: BLNK UniProt ID: Q8WV28 BLNK is a central linker protein that regulates the biological outcome of B-cell function and development. BLNK aids In the activation of ERK/EPHBMAP kinase p38 and JNK and is important for the activation of NF-kappa-B and NFAT.
- CSNK2A2: symbol S_70; initial 0; levels 0-1. Casein kinase 2, alpha prime polypeptide Gene ID: 1459 Gene: CSNK2A2 UniProt ID: P19784 CSNK2A2, like all casein kinases, utilize acidic proteins like casein as substrates.